Ortholog: actin cytoskeleton-regulatory complex protein PAN1
KEGG ortholog K20047
Symbol: PAN1

Functional classification
- KEGG Orthology (KO) > Brite Hierarchies > Protein families: genetic information processing > Membrane trafficking
- Membrane trafficking > Endocytosis > Clathrin-mediated endocytosis > Other core components
- Membrane trafficking > Others > Actin-binding proteins > Nucleation-promoting factors (NPFs)

Genes in model organisms
- Saccharomyces cerevisiae (budding yeast): PAN1
- Schizosaccharomyces pombe (fission yeast): pan1

References
- Tang HY et al. Pan1p, End3p, and S1a1p, three yeast proteins required for normal cortical actin cytoskeleton organization, associate with each other and play essential roles in cell wall morphogenesis. Mol Cell Biol 20:12-25 (2000) doi:10.1128/MCB.20.1.12-25.2000
